Regulation of autophagy.Notes: mTOR is one of the most important regulators of autophagy
Targeting autophagy in cancer management – strategies and developments. Bulent Ozpolat, et al. Cancer Manag Res. 2015;7:291-299. PMC4573074, F1

Regulation of autophagy.Notes: mTOR is one of the most important regulators of autophagy. mTOR and other pathways including cAMP, LKB, AMPK, and PKA merge at mTORC1. AMPK inhibits mTORC1 by direct interaction or by indirect activation of the TSC2 protein. The mTORC1 substrate p70S6K is a positive regulator of autophagy. Another important upstream factor is AKT/PKB, which acts a negative regulator of the TSC1/2 complex. In addition to energy depletion and hypoxia, the RAS, RAF, MEK, and ERK pathway is also involved in regulation of autophagy. The autophagic processes require induction, phagophore assembly (nucleation), sequestration, autophagosome formation, and autophagolysosome formation. The initial phase involves the initiation of the ULK complex, including ULK1/2, Atg13, Atg101, and FIP200. The activation of the PtdIns3K complex (Beclin-1, Vps34, and Vps 15), Vps, is an essential step in phagophore assembly (membrane nucleation). The E1-like enzyme Atg7 activates Atg12 and LC3-I, and the E2-like enzymes Atg10 (for activation of Atg12) and Atg3 (for LC3-I). Atg5 is conjugated to the Atg12 protein and this complex acts as an E3 ubiquitin ligase to catalyse the conjugation of LC3-I to PE in the process of sequestration. The subsequent autophagosome formation is dependent on the Atg12–Atg5–Atg16 complex. Once autophagosome formation is completed, the Atg12–Atg5–Atg16 complex dissociates from autophagosomes to allow Atg4 access to LC3-II for deconjugation from the lipid PE. Later, the lysosome merges with the autophagosome to form an autolysosome, which degrades the cytosolic macromolecules, proteins, and organelles. Depending on the cellular status, stress signal, and duration, the process leads to either cell death or cell survival.Abbreviations: AKT/PKB, protein kinase B; mTOR, mammalian target of rapamycin; TAK, thylakoid membrane protein kinase; LKB, liver kinase B; AMPK, adenosine monophosphate kinase; PKA, protein kinase A; TOR, target of rapamycin; LC3, microtubule-associated protein 1 light chain; PE, phosphatidylcholine; cAMP, cyclic adenosine monophosphate.

Text mining of the figure suggests these Homo sapiens genes: PTEN, ATG13, ATG101, ATG12, ATG10, ATG5, ULK1, BCL2, ATG7, ATG3
Text mining of the figure suggests these Mus musculus genes: ras, Pten, Atg13, Atg101, Atg12, Atg10, Atg5, Ulk1, Bcl2, Atg7, Atg3
